N-acetylmuramate degradation in Yersinia pseudotuberculosis serotype IB (strain PB1/+)

Class: Amino-sugar metabolism

Member: N-acetylmuramic acid 6-phosphate etherase, gene murQ (YPTS_2994), UniProt B2KA40, EC 4.2.1.126
  N-acetyl-D-muramate 6-phosphate + H2O = N-acetyl-D-glucosamine 6-phosphate + (R)-lactate [RHEA:26410]
  Evidence for the pathway: by sequence model
